Relations between molecules in a Homo sapiens pathway from NCI Pathway Interaction Database (part 4 of 4).
Pathway Commons derived these pairs by rule from the database's reactions. Any PMIDs belong to those reactions, and may not test the pair.

Each of PLCB1, PLCB2, PLCB3 controls production of 1D-myo-inositol 1,4,5-trisphosphate [PMID 1319997, 1328213, 1708307, 2558572, 3144974, 7683662 and 35 more].
PLCG1 controls production of 1D-myo-inositol 1,4,5-trisphosphate [PMID 1319997, 1708307, 2558572, 3144974, 7486687, 8050374 and 34 more].
PLCG2 controls production of 1D-myo-inositol 1,4,5-trisphosphate [PMID 1319997, 1708307, 2558572, 3144974, 8125934, 8316840 and 28 more].
Found in complexes with one another: ESR1, GRB2, PELP1, SHC1, SOS1, SRC [PMID 7556090, 8112292, 9489702, 9716598, 11071869, 11377828 and 9 more].
Found in complexes with one another: ESR1, GNAI1, GNB1, GNG2 [PMID 7972043, 9238069, 10518015, 15782186, 16099817, 16221676 and 2 more].
Found in complexes with one another: ESR1, PELP1, PIK3CA, PIK3R1, SRC [PMID 10372961, 10508235, 11114738, 13678960, 14681455, 15020686 and 8 more].
Found in complexes with one another: BCAR1, ESR1, PELP1, SRC [PMID 9148935, 11113628, 15020686].
Found in complexes with one another: ESR1, GNAI2, GNB1, GNG2 [PMID 16172123].
Found in complexes with one another: ESR1, GNAI3, GNB1, GNG2.
Found in complexes with one another: ESR1, GNAO1, GNB1, GNG2.
Found in complexes with one another: ESR1, GNAZ, GNB1, GNG2.
Found in complexes with one another: ESR1, STRN.
Found in complexes with one another: GNA11, GNB1, GNG2 [PMID 15004227].
Found in complexes with one another: GNA13, GNB1, GNG2.
Found in complexes with one another: GNA14, GNB1, GNG2.
Found in complexes with one another: GNA15, GNB1, GNG2.
Found in complexes with one another: GNAL, GNB1, GNG2.
Found in complexes with one another: GNAQ, GNB1, GNG2 [PMID 15004227].
Found in complexes with one another: GNAS, GNB1, GNG2 [PMID 15782186, 25733868].
Found in complexes with one another: IGF1, IGF1R [PMID 16621671].


Pathway: Plasma membrane estrogen receptor signaling